# ROR1
Type: protein
Organism: Homo sapiens
Identifier: Q01973
Protein name: Inactive tyrosine-protein kinase transmembrane receptor ROR1

Curated causal relations that act on it:
1. WNT5A (Protein Wnt-5a) up-regulates ROR1 by binding.
  Evidence (PMID 26690702; Homo sapiens, chronic lymphocytic leukemia cell): Wnt5a induces ROR1/ROR2 heterooligomerization to enhance leukemia chemotaxis and proliferation Evolutionarily conserved receptor tyrosine kinase–like orphan receptor-1 and -2 (ROR1/2) are considered distinct receptors for Wnt5a and are implicated in noncanonical Wnt signaling in organogenesis and cancer metastasis.
  Evidence (PMID 22343533; Homo sapiens): Ror1 and ror2 bind wnt5a.
  Evidence (PMID 23151663; Homo sapiens): Ror1 and ror2 bind wnt5a.
2. hsa-miR-382-5p (microRNA) represses the expression of ROR1 by post transcriptional regulation.
  Evidence (PMID 26575700; Homo sapiens, SKOV-3 cell): Collectively, these data suggest that miR‑382 may inhibit ROR1 expression by targeting its 3'-UTR.  these findings suggested that miR‑382 inhibited migration and invasion by directly targeting ROR1 in SKOV3 and COV434 cells.